Organism: Escherichia coli K-12 MG1655
General function: plasma membrane

Gene Ontology:
Function: integral component of membrane; plasma membrane

Protein: Inner membrane protein alx (alx, b3088, UniProt P42601)